NAD(+) biosynthesis in Escherichia coli O17:K52:H18 (strain UMN026 / ExPEC)

Class: Cofactor biosynthesis

Sub-pathway: nicotinate D-ribonucleotide from nicotinate
Step 1 of 1: Nicotinate phosphoribosyltransferase, gene pncB (ECUMN_1125), UniProt B7N398, EC 6.3.4.21
  5-phospho-alpha-D-ribose 1-diphosphate + nicotinate + ATP + H2O = nicotinate beta-D-ribonucleotide + ADP + phosphate + diphosphate [RHEA:36163]
  Function: Catalyzes the synthesis of beta-nicotinate D-ribonucleotide from nicotinate and 5-phospho-D-ribose 1-phosphate at the expense of ATP.
  Evidence for the pathway: by sequence model

Sub-pathway: deamido-NAD(+) from nicotinate D-ribonucleotide
Step 1 of 1: Probable nicotinate-nucleotide adenylyltransferase, gene nadD (ECUMN_0733), UniProt B7N9P5, EC 2.7.7.18
  nicotinate beta-D-ribonucleotide + ATP + H(+) = deamido-NAD(+) + diphosphate [RHEA:22860]
  Evidence for the pathway: by sequence model

Sub-pathway: NAD(+) from deamido-NAD(+) (ammonia route)
Step 1 of 1: NH(3)-dependent NAD(+) synthetase, gene nadE (ECUMN_2029), UniProt B7N576, EC 6.3.1.5
  deamido-NAD(+) + NH4(+) + ATP = AMP + diphosphate + NAD(+) + H(+) [RHEA:21188]
  Evidence for the pathway: by sequence model

Sub-pathway: quinolinate from iminoaspartate
Step 1 of 1: Quinolinate synthase, gene nadA (ECUMN_0834), UniProt B7N9Z2, EC 2.5.1.72
  iminosuccinate + dihydroxyacetone phosphate => quinolinate + phosphate + 2 H2O + H(+) [RHEA:25888]
  Cofactors: [4Fe-4S] cluster
  Location: Cytoplasm
  Evidence for the pathway: by sequence model
